Ortholog: kinesin family member C1 (minus-end-directed kinesin ATPase)
KEGG ortholog K10405
Symbol: KIFC1, ncd
EC: 5.6.1.4

[Pathways]
* Motor proteins (map04814)

[Functional classification]
* KEGG Orthology (KO) > Brite Hierarchies > Protein families: genetic information processing > Chromosome and associated proteins
* KEGG Orthology (KO) > Brite Hierarchies > Protein families: signaling and cellular processes > Cytoskeleton proteins
* Enzymes > 5. Isomerases > 5.6  Isomerases altering macromolecular conformation > 5.6.1  Enzymes altering polypeptide conformation or assembly > 5.6.1.4  minus-end-directed kinesin ATPase
* Chromosome and associated proteins > Eukaryotic type > Centrosome formation proteins > Spindle formation proteins
* Cytoskeleton proteins > Eukaryotic cytoskeleton proteins > Microtubules > Tubulin-binding proteins > Kinesins

[Genes in model organisms]
* Homo sapiens (human): KIFC1
* Mus musculus (house mouse): Kifc1, Kifc5b
* Drosophila melanogaster (fruit fly): ncd
* Saccharomyces cerevisiae (budding yeast): KAR3
* Arabidopsis thaliana (thale cress): ATK5, ATK1, ATK2, ATK3
* Rattus norvegicus (rat): Kifc1
* Danio rerio (zebrafish): kifc1
* Schizosaccharomyces pombe (fission yeast): pkl1, klp2

[Cross-references]
* GO: 0008569

[References]
* Zhu C et al. Functional analysis of human microtubule-based motor proteins, the kinesins and dyneins, in mitosis/cytokinesis using RNA interference. Mol Biol Cell 16:3187-99 (2005) doi:10.1091/mbc.E05-02-0167
* McDonald HB et al. The kinesin-like ncd protein of Drosophila is a minus end-directed microtubule motor. Cell 63:1159-65 (1990) PMID:2261638
